Target: TBCEL
Organism: Homo sapiens
Identifier: Q5QJ74
Protein name: Tubulin-specific chaperone cofactor E-like protein

Regulation collected from pathway and interaction resources:
- FOXP3 (Forkhead box protein P3) regulates transcription of TBCEL [HTRIdb; PMID 20554955]

Intercellular roles and location: intracellular